AGK (Homo sapiens): relations recorded in HumanCyc
Pathway Commons derived these pairs by rule from the database's reactions. Any PMIDs belong to those reactions, and may not test the pair.

AGK catalyses a step that follows the step catalysed by CEL; LIPC; LIPE [PMID 8812477]; LIPF; LIPG; LPL; PLCB1; PLCB2 [PMID 1644792]; PLCB3; PLCB4; PLCD1 [PMID 9588182]; PLCD3; PLCD4; PLCE1 [PMID 11022047]; PLCG1; PLCG2 [PMID 12181444, 12359094]; PLCH1; PLCH2; PLCZ1; PNLIP [PMID 10769148]; PNLIPRP2; PNLIPRP3; PNPLA2; PNPLA3; PNPLA4.
AGK catalyses a step that follows the step catalysed by SAMD8; SGMS1 [PMID 17449912]; SGMS2.
AGK catalyses a step that precedes the step catalysed by ABHD5; AGPAT1; AGPAT2; AGPAT3; AGPAT4; AGPAT5; CDS1 [PMID 9115637]; CDS2 [PMID 9889000]; LCLAT1; LPCAT3; LPCAT4; MBOAT1; MBOAT2; MBOAT7; PCNA [PMID 9889000]; PROKR2 [PMID 9889000]; TMEM230 [PMID 9889000].
AGK controls consumption of 1,2-diacyl-sn-glycerol [PMID 1168700, 15939762, 22284826, 25002142]; 1-monoglyceride.
AGK controls production of 1,2-diacyl-sn-glycerol 3-phosphate; 1-acyl-sn-glycerol 3-phosphate.